The Bayesian network fitted to the eigengenes
Large-scale gene network analysis reveals the significance of extracellular matrix pathway and homeobox genes in acute myeloid leukemia: an introduction to the Pigengene package and its applications. Amir Foroushani, et al. BMC Med Genomics. 2017;10:16. PMC5353782, F3

The Bayesian network fitted to the eigengenes. Each node represents an eigengene of a module. The arcs model the probabilistic dependencies between the modules []. The “Disease” node is set to 1 for AML and 0 for MDS, and its children are highlighted in pink. Some modules are labeled based on their association with a biological process or a pathway (Additional file : Table S2). We used Miller et al., survey to identify the 427 genes reported to be associated with AML in at least three studies [] (Additional file : Table S1). For each module, the percentage of AML-related genes is noted. The percentages that exceed 5% are shown in red. As expected, most of the children of Disease are enriched in genes known to be associated with AML. Specifically, the average of percentages over the children of the Disease node is 10%, which is twice the average of all modules (5%). Also, hypergeometric tests showed that modules 3, 7, 12, and 28 are statistically enriched with AML-related genes (Bonferroni adjusted p-values are 10−7, 10−13, 10−3, and 10−8, respectively). All four of these modules are descendants of the Disease node
